Pathway figure: Mitochondria-Targeted Therapeutics for Alzheimer's Disease: The Good, the Bad, the Potential
Paper: Mitochondria-Targeted Therapeutics for Alzheimer's Disease: The Good, the Bad, the Potential. Yashi Mi, et al. Antioxid Redox Signal.  March 10, 2021;34(8):611-630. PMC7891225, F5

Caption: Metabolic reprogramming directs polarization and inflammatory phenotype of microglia. Microglia can be activated toward two distinctive phenotypes M1 and M2. M1 microglia, induced by LPS or IFN-γ, are characterized by the production of inflammatory cytokines with neurotoxic properties, including IL-1β, IL-6, TNF-α. M1 microglia favor glycolysis over mitochondrial OXPHOS, which elevates glucose utilization, PPP, and lactate production. M2 microglia produce anti-inflammatory interleukins and neurotrophic growth factors and their cellular metabolism shifts toward OXPHOS. AMPK inhibits the metabolic rewiring of microglia from M2 to M1 phenotype. Telmisartan, isovitexin, and metformin are therapeutic candidates that promote M1 to M2 polarization by activating the AMPK pathway. Resveratrol stimulates M2 activation via PGC-1α and alleviates inflammation. DCA triggers an M1 to M2 switch by activating PDH and OXPHOS in macrophages, the peripheral equivalent of microglia. Aldose reductase inhibitor SNK-860 suppresses LPS-induced glucose uptake in microglia/macrophages via mechanisms involving phenotypic shift from M1 to M2. DCA, dichloroacetate; IFN-γ, interferon gamma; IL-1β, interleukin-1β; PDH, pyruvate dehydrogenase; PGC-1α, peroxisome proliferator-activated receptor gamma coactivator 1-alpha; PPP, pentose phosphate pathway; TNF-α, tumor necrosis factor-alpha. Color images are available online.
